Category: Adhesion Class GPCRs
Organism: Homo sapiens
Source: scConnect, family

Members (33):
- ADGRA1, ADGRA2, ADGRA3, ADGRB1, ADGRB2, ADGRB3, ADGRD1, ADGRD2, ADGRE1, ADGRE2, ADGRE3, ADGRE4P, ADGRE5, ADGRF1, ADGRF2P, ADGRF3, ADGRF4, ADGRF5, ADGRG1, ADGRG2, ADGRG3, ADGRG4, ADGRG5, ADGRG6, ADGRG7, ADGRL1, ADGRL2, ADGRL3, ADGRL4, ADGRV1, CELSR1, CELSR2, CELSR3